ZNG1C
Organism: Homo sapiens
Identifier: Q5JTY5
Protein name: Zinc-regulated GTPase metalloprotein activator 1C

Regulation collected from pathway and interaction resources:
AR (Androgen receptor) regulates transcription of ZNG1C [HTRIdb; PMID 20610535]
E2F4 (Transcription factor E2F4) regulates transcription of ZNG1C [HTRIdb; PMID 17531812]
FOXP3 (Forkhead box protein P3) regulates transcription of ZNG1C [HTRIdb; PMID 20554955]

Intercellular roles and location: intracellular